HIPK3 (homeodomain interacting protein kinase 3)
Signalling relations curated in SPIKE. Organism: Homo sapiens.

Downstream: HIPK3 activates (+) AR by phosphorylation [Moilanen 1998, PMID 9725910]
Interacts with: ARRB2 (Y2H) [PMID 15231748]; ZYX (IP) [PMID 15231748, 16713569]; UBE2I (Y2H) [PMID 20936779]; GLUL (Y2H) [PMID 20936779]; CREB1 (Y2H) [PMID 20936779]; TOX4 (IP) [PMID 15231748, 16713569]; ZNF107 (Y2H) [PMID 15231748]; NR2F2 (Y2H) [PMID 15231748]; TGFB1I1 (IP) [PMID 15231748, 16713569]; GORASP1 (Y2H) [PMID 15231748]; GRB2 (Y2H) [PMID 20936779]; C1QA (Y2H) [PMID 15231748]; MTMR4 (Y2H) [PMID 15231748]; LIMD1 (Y2H) [PMID 15231748]; LIMK2 (Y2H) [PMID 15231748]; MBD1 (IP) [PMID 16713569]; LIMS2 (Y2H) [PMID 15231748]; SIAH2 (IP) [PMID 15231748, 16713569]; SIAH1 (IP) [PMID 15231748, 16713569]; HEYL (Y2H) [PMID 15231748]